DKKL1: pathway-derived functional interactions
Reactome functional interaction network. Organism: Homo sapiens.

DKKL1 is acted on by [expression control] EGR1.